Pathway: sucrose metabolism
Organism: Psychromonas ingrahamii (strain DSM 17664 / CCUG 51855 / 37)

Class: Glycan biosynthesis

Member: Probable sucrose-6-phosphate hydrolase, gene Ping_0974, UniProt A1STJ9, EC 3.2.1.26
  Hydrolysis of terminal non-reducing beta-D-fructofuranoside residues in beta-D-fructofuranosides.
  Location: Cytoplasm
